Automatic matches of the figure's words to Homo sapiens gene names (unchecked): NFKB1, RELA, RELB, REL, NFKB2, IL12A, IL12B, TNF, IL6, IL1B, IL18, CXCL10, CXCL11, CXCL12, CXCL13, CXCL14, CXCL9, PF4, CXCL1, CXCL2, CXCL3, CXCL5, CXCL6, CXCL8, PPBP, IRF6

Caption: Imbalance of the gut flora induces production of proinflammatory factors through immune pathway, which causes neuroinflammatory response and cause cognitive and emotional dysfunction. Gut microbes also produce short-chain fatty acids, which are signaling molecules acting on central nervous system to cause cognitive and emotional dysfunction in the brain.
Paper: Therapeutic Interventions of Gut-Brain Axis as Novel Strategies for Treatment of Alcohol Use Disorder Associated Cognitive and Mood Dysfunction. Xin Li, et al. Front Neurosci. 2022;16:820106. PMC8847450, F2
Pathway figure: Therapeutic Interventions of Gut-Brain Axis as Novel Strategies for Treatment of Alcohol Use Disorder Associated Cognitive and Mood Dysfunction
